ZNF69 (Homo sapiens): relations recorded in Comparative Toxicogenomics Database

ZNF69 is affected by benzo[a]pyrene [PMID 27901495]; bisphenol A [PMID 31715268]; crocidolite asbestos [PMID 29523930]; cyclosporin A [PMID 25562108, 27989131]; dicrotophos [PMID 28302478]; doxorubicin [PMID 29803840]; silicon dioxide [PMID 25895662]; temozolomide [PMID 31758290]; valproic acid [PMID 29154799].